References

1. Yu XH, Rawat R, Shanklin J. Characterization and analysis of the cotton cyclopropane fatty acid synthase family and their contribution to cyclopropane fatty acid synthesis. BMC Plant Biol. 2011 May 25;11:97

2. Bao X, Katz S, Pollard M, Ohlrogge J. Carbocyclic fatty acids in plants: biochemical and molecular genetic characterization of cyclopropane fatty acid synthesis of Sterculiafoetida.
Proc Natl Acad Sci U S A. 2002 May 14;99(10):7172-7

3. Grogan DW, Cronan JE Jr. Cyclopropane ring formation in membrane lipids of bacteria.
Microbiol Mol Biol Rev. 1997 Dec;61(4):429-41

4. Yuan Y, Barry CE 3rd. A common mechanism for the biosynthesis of methoxy and cyclopropyl mycolic acids in Mycobacterium tuberculosis. Proc Natl Acad Sci U S A. 1996 Nov 12;93(23):12828-33

These are the curators' notes on the SEED subsystem Putative oxidase COG2907.